A drug

## Properties
* Formula: C14H15NO5S
* Exact mass: 309.0671
* Mol weight: 309.34

## Efficacy
* Antineoplastic

## Targets
* STS

## Pathways of the targets
* Steroid hormone biosynthesis (hsa00140)

This drug is Irosustat (USAN/INN).
KEGG drug D09915

## Classification
* Target-based classification of drugs > Enzymes > Hydrolases (EC3) > Sulfatases > STS

## Cross-references
* CAS: 288628-05-7
* PubChem: 135626652
* PDB-CCD: 667[PDBj]
* LigandBox: D09915
